The C20.5L Viroporin (C20.5L-VP) Family (TC 1.A.142)

Transporter Classification Database family. Class 1: Channels/Pores; subclass 1.A: α-Type Channels.

The C20.5L Viroporin (C20.5L-VP) Family This family has been examined, first, showing that its characterized member is a small transmembrane protein of 49 aas and 1 N-terminal TMS (residues 6 - 26). Second, it has been shown to have ion channel activity (Basu et al. 2023). Third, its 3-D transmembrane structure has been predicted using alpha-fold.